MNXR134354: (-)-trans-isopiperitenol:NAD+ oxidoreductase

Reaction: NADH (MNXM10) + H(+) (MNXM1) + (+)-isopiperitenone (MNXM739952) = (1S,6R)-isopiperitenol (MNXM2038) + NAD(+) (MNXM8)
Mass and charge balanced.
Compounds:
- NADH (MNXM10; chebi:57945), C21H27N7O14P2, charge -2, SMILES NC(=O)C1=CN([C@@H]2O[C@H](COP(=O)([O-])OP(=O)([O-])OC[C@H]3O[C@@H](N4C=NC5=C4N=CN=C5N)[C@H](O)[C@@H]3O)[C@@H](O)[C@H]2O)C=CC1
- H(+) (MNXM1; mnx:PROTON), H, charge 1, SMILES [H+]
- (+)-isopiperitenone (MNXM739952; chebi:6041), C10H14O, charge 0, SMILES C=C(C)[C@@H]1CCC(C)=CC1=O
- (1S,6R)-isopiperitenol (MNXM2038; chebi:15406), C10H16O, charge 0, SMILES C=C(C)[C@H]1CCC(C)=C[C@@H]1O
- NAD(+) (MNXM8; chebi:57540), C21H26N7O14P2, charge -1, SMILES NC(=O)C1=CC=C[N+]([C@@H]2O[C@H](COP(=O)([O-])OP(=O)([O-])OC[C@H]3O[C@@H](N4C=NC5=C4N=CN=C5N)[C@H](O)[C@@H]3O)[C@@H](O)[C@H]2O)=C1
EC numbers: 1.1.1.223 (isopiperitenol dehydrogenase)

The same reaction in each source database:
- ModelSEED rxn02336 ((-)-trans-isopiperitenol:NAD+ oxidoreductase; R03261; isopiperitenol dehydrogenase): NAD + (-)-trans-Isopiperitenol = NADH + H+ + Isopiperitenone
